Complex: SRRM1-SRRM2 cells
Species: Homo sapiens
Database: CORUM
Description: The authors demonstrate that although SRm160/300 can promote splicing in the absence of U1 snRNP, under "normal" splicing reaction conditions containing endogenous levels of SR family proteins, SRm160/300 associates with pre-mRNA by a U1 snRNP-dependent pathway and its binding to pre-mRNA is further stabilized by U2 snRNP. SRm160/300 also associates preferentially with a subset of specific SR proteins comigrating with SRp40 and SRp75. The results indicate that SRm160/300 and SR family proteins have overlapping but nonreciprocal functions and that cooperative interactions between these factors is critical for the splicing of specific pre-mRNAs.
Synonyms: SRm160-SRm300 complex
Functions: RNA binding; RNA splicing; nuclear matrix
Cell line: CaSki cells, U937 cells, HeLa cells
Purification: coimmunoprecipitation
Reference: PMID 9531537

Subunits (2):
- SRRM1 (serine and arginine repetitive matrix 1): Serine/arginine repetitive matrix protein 1
- SRRM2 (serine/arginine repetitive matrix 2): Serine/arginine repetitive matrix protein 2
